Reaction: L-alanine + 5-fluoroanthranilic acid = 5-Fluoro-L-kynurenine + H2O
Not balanced or not checked.
Compounds:
- L-alanine (MNXM1105732; chebi:57972), C3H7NO2, charge 0, SMILES C[C@H]([NH3+])C(=O)[O-]
- 5-fluoroanthranilic acid (MNXM38118; chebi:78042), C7H6FNO2, charge 0, SMILES NC1=C(C(=O)O)C=C(F)C=C1
- 5-Fluoro-L-kynurenine (MNXM166544; sabiorkM:22873)
- H2O (WATER; mnx:WATER), H2O, charge 0, SMILES [H]O[H]

The same reaction in each source database:
- SABIO-RK: H2O + 5-Fluoro-L-kynurenine = L-Alanine + 5-Fluoroanthranilate

Names: kynureninase
EC numbers: 3.7.1.3 (kynureninase)
Source identifiers: SABIO-RK 7746
MetaNetX MNXR133441
